A compound

## Properties
Formula: C12H14NO4PS
Exact mass: 299.0381
Mol weight: 299.28

## Classification
Pesticides > Obsolete pesticides > Fungicides > Organophosphorus fungicides

This compound is Ditalimfos.
KEGG compound C18925

## Cross-references
CAS: 5131-24-8
PubChem: 124489597
ChEBI: 82067
